Ubiquinone biosynthesis in Bradyrhizobium sp. (strain ORS 278)

Class: Cofactor biosynthesis

Member: Ubiquinone/menaquinone biosynthesis C-methyltransferase UbiE, gene ubiE (BRADO0075), UniProt A4YJH0, EC 2.1.1.163, 2.1.1.201
  a 2-demethylmenaquinol + S-adenosyl-L-methionine = a menaquinol + S-adenosyl-L-homocysteine + H(+) [RHEA:42640]
  a 2-methoxy-6-(all-trans-polyprenyl)benzene-1,4-diol + S-adenosyl-L-methionine = a 5-methoxy-2-methyl-3-(all-trans-polyprenyl)benzene-1,4-diol + S-adenosyl-L-homocysteine + H(+) [RHEA:28286]
  Evidence for the pathway: by sequence model
Member: Ubiquinone biosynthesis O-methyltransferase, gene ubiG (BRADO0576), UniProt A4YKT6, EC 2.1.1.222, 2.1.1.64
  a 3-demethylubiquinol + S-adenosyl-L-methionine = a ubiquinol + S-adenosyl-L-homocysteine + H(+) [RHEA:44380]
  a 3-(all-trans-polyprenyl)benzene-1,2-diol + S-adenosyl-L-methionine = a 2-methoxy-6-(all-trans-polyprenyl)phenol + S-adenosyl-L-homocysteine + H(+) [RHEA:31411]
  Evidence for the pathway: by sequence model
